Capsaicin
Xenopus tropicalis, Comparative Toxicogenomics Database, MeSH D002211

Interactions in context:
- TRPV1 protein affects the susceptibility to Capsaicin (PMID 27022021)
